ZNF335 (zinc finger protein 335)
Signalling relations curated in SPIKE. Organism: Homo sapiens.

Upstream: ATM regulates (effect not stated) ZNF335 by phosphorylation [Matsuoka 2007, PMID 17525332]